Organism: Bos taurus
Type: enzyme
EC: 1.5.5.3, 1.5.5.2
General function: Amino acid transport and metabolism
Specific function: Converts proline to delta-1-pyrroline-5-carboxylate (Probable)

## Associated metabolites
L-Proline; FAD; 1-Pyrroline-5-carboxylic acid

## Pathways
Amino-acid degradation; L-glutamate from L-proline: step 1/2; L-proline degradation into L-glutamate

Protein: Probable proline dehydrogenase 2 (gene PRODH2, UniProt A6QQ74, BMDBP00873)